Organism: Homo sapiens
Source: UniProt tissue, tissue

Members (4):
- BAIAP3, FEZ2, SEMA3B, SEMA3F

Category: Nonneural tissues